Pathway: UDP-4-deoxy-4-formamido-beta-L-arabinose biosynthesis
Organism: Escherichia coli O6:K15:H31 (strain 536 / UPEC)

Class: Nucleotide-sugar biosynthesis

Sub-pathway: UDP-4-deoxy-4-formamido-beta-L-arabinose from UDP-alpha-D-glucuronate
Step 1 of 3: Bifunctional polymyxin resistance protein ArnA, gene arnA (ECP_2298), UniProt Q0TFI7, EC 2.1.2.13, 1.1.1.305
  UDP-alpha-D-glucuronate + NAD(+) = UDP-beta-L-threo-pentopyranos-4-ulose + CO2 + NADH [RHEA:24702]
  UDP-4-amino-4-deoxy-beta-L-arabinose + (6R)-10-formyltetrahydrofolate = UDP-4-deoxy-4-formamido-beta-L-arabinose + (6S)-5,6,7,8-tetrahydrofolate + H(+) [RHEA:24706]
  Function: Bifunctional enzyme that catalyzes the oxidative decarboxylation of UDP-glucuronic acid (UDP-GlcUA) to UDP-4-keto-arabinose (UDP-Ara4O) and the addition of a formyl group to UDP-4-amino-4-deoxy-L-arabinose (UDP-L-Ara4N) to form UDP-L-4-formamido-arabinose (UDP-L-Ara4FN). The modified arabinose is attached to lipid A and is required for resistance to polymyxin and cationic antimicrobial peptides.
  Evidence for the pathway: by sequence model
Step 2 of 3: UDP-4-amino-4-deoxy-L-arabinose--oxoglutarate aminotransferase, gene arnB (ECP_2296), UniProt Q0TFI9, EC 2.6.1.87
  UDP-4-amino-4-deoxy-beta-L-arabinose + 2-oxoglutarate = UDP-beta-L-threo-pentopyranos-4-ulose + L-glutamate [RHEA:24710]
  Cofactors: pyridoxal 5'-phosphate
  Function: Catalyzes the conversion of UDP-4-keto-arabinose (UDP-Ara4O) to UDP-4-amino-4-deoxy-L-arabinose (UDP-L-Ara4N). The modified arabinose is attached to lipid A and is required for resistance to polymyxin and cationic antimicrobial peptides.
  Evidence for the pathway: by sequence model
Step 3 of 3: Bifunctional polymyxin resistance protein ArnA, gene arnA (ECP_2298), UniProt Q0TFI7, EC 2.1.2.13, 1.1.1.305
  UDP-alpha-D-glucuronate + NAD(+) = UDP-beta-L-threo-pentopyranos-4-ulose + CO2 + NADH [RHEA:24702]
  UDP-4-amino-4-deoxy-beta-L-arabinose + (6R)-10-formyltetrahydrofolate = UDP-4-deoxy-4-formamido-beta-L-arabinose + (6S)-5,6,7,8-tetrahydrofolate + H(+) [RHEA:24706]
  Function: Bifunctional enzyme that catalyzes the oxidative decarboxylation of UDP-glucuronic acid (UDP-GlcUA) to UDP-4-keto-arabinose (UDP-Ara4O) and the addition of a formyl group to UDP-4-amino-4-deoxy-L-arabinose (UDP-L-Ara4N) to form UDP-L-4-formamido-arabinose (UDP-L-Ara4FN). The modified arabinose is attached to lipid A and is required for resistance to polymyxin and cationic antimicrobial peptides.
  Evidence for the pathway: by sequence model
